Organism: Pelodictyon phaeoclathratiforme (strain DSM 5477 / BU-1)

Sub-pathway: L-histidine from 5-phospho-alpha-D-ribose 1-diphosphate
Step 1 of 9: ATP phosphoribosyltransferase, gene hisG (Ppha_0371), UniProt B4SCC0, EC 2.4.2.17
  1-(5-phospho-beta-D-ribosyl)-ATP + diphosphate = 5-phospho-alpha-D-ribose 1-diphosphate + ATP [RHEA:18473]
  Cofactors: Mg(2+)
  Regulation: Feedback inhibited by histidine.
  Location: Cytoplasm
  Evidence for the pathway: by sequence model
Step 3 of 9: Phosphoribosyl-AMP cyclohydrolase, gene hisI (Ppha_0486), UniProt B4SCX8, EC 3.5.4.19
  1-(5-phospho-beta-D-ribosyl)-5'-AMP + H2O = 1-(5-phospho-beta-D-ribosyl)-5-[(5-phospho-beta-D-ribosylamino)methylideneamino]imidazole-4-carboxamide [RHEA:20049]
  Cofactors: Mg(2+), Zn(2+)
  Location: Cytoplasm
  Evidence for the pathway: by sequence model
Step 4 of 9: 1-(5-phosphoribosyl)-5-[(5-phosphoribosylamino)methylideneamino] imidazole-4-carboxamide isomerase, gene hisA (Ppha_0496), UniProt B4SCY8, EC 5.3.1.16
  1-(5-phospho-beta-D-ribosyl)-5-[(5-phospho-beta-D-ribosylamino)methylideneamino]imidazole-4-carboxamide = 5-[(5-phospho-1-deoxy-D-ribulos-1-ylimino)methylamino]-1-(5-phospho-beta-D-ribosyl)imidazole-4-carboxamide [RHEA:15469]
  Location: Cytoplasm
  Evidence for the pathway: by sequence model
Step 5 of 9: Imidazole glycerol phosphate synthase subunit HisF, gene hisF (Ppha_0998), UniProt B4SFM7, EC 4.3.2.10
  5-[(5-phospho-1-deoxy-D-ribulos-1-ylimino)methylamino]-1-(5-phospho-beta-D-ribosyl)imidazole-4-carboxamide + L-glutamine = D-erythro-1-(imidazol-4-yl)glycerol 3-phosphate + 5-amino-1-(5-phospho-beta-D-ribosyl)imidazole-4-carboxamide + L-glutamate + H(+) [RHEA:24793]
  Location: Cytoplasm
  Evidence for the pathway: by sequence model
Step 6 of 9: Imidazoleglycerol-phosphate dehydratase, gene hisB (Ppha_2087), UniProt B4SD35, EC 4.2.1.19
  D-erythro-1-(imidazol-4-yl)glycerol 3-phosphate = 3-(imidazol-4-yl)-2-oxopropyl phosphate + H2O [RHEA:11040]
  Location: Cytoplasm
  Evidence for the pathway: by sequence model
Step 7 of 9: Histidinol-phosphate aminotransferase, gene hisC (Ppha_1156), UniProt B4SGL8, EC 2.6.1.9
  L-histidinol phosphate + 2-oxoglutarate = 3-(imidazol-4-yl)-2-oxopropyl phosphate + L-glutamate [RHEA:23744]
  Cofactors: pyridoxal 5'-phosphate
  Evidence for the pathway: by sequence model

Pathway: L-histidine biosynthesis (amino-acid biosynthesis) in Pelodictyon phaeoclathratiforme (strain DSM 5477 / BU-1).
